2,2'-Dipyridyl
Rattus norvegicus, Comparative Toxicogenomics Database, MeSH D015082

Effects on cell and tissue processes:
- 2,2'-Dipyridyl inhibits the reaction [Iron Compounds results in increased apoptotic process], in Hepatocytes, Cells, Cultured (PMID 14680689)
- 2,2'-Dipyridyl promotes the reaction [[Flavin Mononucleotide co-treated with Sodium Chloride co-treated with Edetic Acid co-treated with ammonium ferrous sulfate co-treated with NADP metabolite co-treated with Enzymes and Coenzymes] results in increased lipid oxidation] (PMID 106178)
- 2,2'-Dipyridyl promotes the reaction [[[Flavin Mononucleotide co-treated with Sodium Chloride co-treated with Edetic Acid co-treated with ammonium ferrous sulfate co-treated with NADP metabolite co-treated with Enzymes and Coenzymes] results in increased lipid oxidation] which results in increased abundance of Malondialdehyde] (PMID 106178)
